Possible Homo sapiens genes, matched automatically to the figure's text: JAK2, JAK1, STAT1

Caption: IFN-γ induces IDO via JAK-STAT1 signaling, which catalyzes the first step in the kynurenine pathway. This pathway produces 3OHKyn, which reacts and chemically modifies proteins and also generates ROS, resulting in apoptosis.
Paper: Induction of indoleamine 2,3-dioxygenase by interferon-gamma in human lens epithelial cells: Apoptosis through the formation of 3-hydroxykynurenine. Maneesh Mailankot, et al. Int J Biochem Cell Biol. ;42(9):1446-1454. PMC2910246, F8
Pathway figure: Induction of indoleamine 2,3-dioxygenase by interferon-gamma in human lens epithelial cells: Apoptosis through the formation of 3-hydroxykynurenine
